PGRMC1, progesterone receptor membrane component 1 (Macaca mulatta)

Lipid-related gene in the LIPID MAPS Proteome Database (LMP014530). Gene ID 711792. UniProt F7BA07.

Alternate names: membrane-associated progesterone receptor component 1;
Map Location: chromosome:X
GO function: heme binding (IEA)
GO component: endoplasmic reticulum (IEA); extracellular vesicular exosome (IEA); membrane (IEA); nucleolus (IEA)
Domains: Cytochrome b5-like heme/steroid binding domain